MNXR177751: RXN0-6720.c

Reaction: (2S)-2-hydroxy-3,4-dioxopentyl phosphate + H2O = 3,4,4-trihydroxy-5-phosphooxypentan-2-one
Mass and charge balanced.
Compounds:
- (2S)-2-hydroxy-3,4-dioxopentyl phosphate (MNXM101151; chebi:71677), C5H7O7P, charge -2, SMILES CC(=O)C(=O)[C@@H](O)COP(=O)([O-])[O-]
- H2O (WATER; mnx:WATER), H2O, charge 0, SMILES [H]O[H]
- 3,4,4-trihydroxy-5-phosphooxypentan-2-one (MNXM14469; metacycM:CPD0-2468), C5H9O8P, charge -2, SMILES CC(=O)C(O)C(O)(O)COP(=O)([O-])[O-]

The same reaction in each source database:
- ModelSEED rxn26448 (RXN0-6720.c): H2O + 4-hydroxy-2,3-pentanedione-5-phosphate = 3,4,4-trihydroxy-2-pentanone-5-phosphate
